Dnajc5-Sgta complex
Organism: Mus musculus
Source: CORUM 5.0

Subunits:
- Dnajc5
- Hspa8
- Sgta